Organism: Clostridium beijerincki NCIMB 8052
Source: RegPrecise 3
Regulator type: RNA regulatory element
Size: 1 genes in 1 operons
Method: comparative genomics reconstruction; positions are relative to the first gene's start codon

Regulated operons:
- lysU. Element: AATGAAAACCCAGCA... at -338 (score 48.1). Genes: lysU (Cbei_3591): Lysyl-tRNA synthetase (class II) (EC 6.1.1.6).

Regulon: T-box(Lys) regulon
Biological process: Amino acid metabolism
Effector: Lys-tRNA
Regulator family: RF00230
Regulog: T-box(Lys) - Clostridiaceae
